carmoxirole
Rattus norvegicus, Comparative Toxicogenomics Database, MeSH C071485

Interactions in context:
- carmoxirole inhibits the reaction [Amisulpride results in increased secretion of PRL protein] (PMID 12106810)
